A compound

Properties
- Formula: C15H22O2
- Exact mass: 234.1620
- Mol weight: 234.33

The compound described above: Sclerosporin
KEGG compound C09721

Cross-references
- CAS: 66419-03-2
- PubChem: 11909
- KNApSAcK: C00003184
- NIKKAJI: J2.771.099I
